MNXR111168: R07547

Reaction: 1'-Hydroxy-gamma-carotene glucoside = 1'-Hydroxy-gamma-carotene glucoside ester
Not balanced or not checked.
Compounds:
- 1'-Hydroxy-gamma-carotene glucoside (MNXM6567; chebi:80135), C46H68O6, charge 0, SMILES CC1=C(/C=C/C(C)=C/C=C/C(C)=C/C=C/C=C(C)/C=C/C=C(C)/C=C/C=C(\C)CCCC(C)(C)O[C@@H]2O[C@H](CO)[C@@H](O)[C@H](O)[C@H]2O)C(C)(C)CCC1
- 1'-Hydroxy-gamma-carotene glucoside ester (MNXM9517; chebi:80138), C47H67O7*, charge 0, SMILES [*]C(=O)OC[C@H]1O[C@@H](OC(C)(C)CCC/C(C)=C/C=C/C(C)=C/C=C/C(C)=C/C=C/C=C(C)/C=C/C=C(C)/C=C/C2=C(C)CCCC2(C)C)[C@H](O)[C@@H](O)[C@@H]1O

The same reaction in each source database:
- KEGG R07547: 1'-Hydroxy-gamma-carotene glucoside <=> 1'-Hydroxy-gamma-carotene glucoside ester
- ModelSEED rxn07378 (R07547): 1'-Hydroxy-gamma-carotene glucoside = 1'-Hydroxy-gamma-carotene glucoside ester
